FBXO17: pathway-derived functional interactions
Reactome functional interaction network. Organism: Homo sapiens.

FBXO17 acts on [catalysis, same complex, shared input] UBE2A.
FBXO17 acts on and is acted on by [catalysis, same complex, shared input] CCDC22, COMMD1, CUL1, DCUN1D3, RBX1, RPS27A, SKP1, UBA52, UBB, UBC.
FBXO17 acts on and is acted on by [catalysis, shared input] BTRC, CCNF, DTX3L, FBXL12, FBXL13, FBXL14, FBXL15, FBXL16, FBXL18, FBXL19, FBXL20, FBXL21P, FBXL22, FBXL3, FBXL4, FBXL5, FBXL7, FBXL8, FBXO10, FBXO11, FBXO15, FBXO2, FBXO21, FBXO22, FBXO27, FBXO30, FBXO31, FBXO32, FBXO4, FBXO40, FBXO41, FBXO44, FBXO6, FBXO7, FBXO9, FBXW10, FBXW11, FBXW12, FBXW2, FBXW4, FBXW5, FBXW7, FBXW8, FBXW9, HECTD2, HERC5, HERC6, HUWE1, LMO7, LONRF1, MIB2, MYLIP, NEDD4L, RBBP6, RBCK1, RLIM, RNF114, RNF115, RNF144B, RNF19A, RNF19B, RNF213, RNF217, SIAH1, SIAH2, SKP2, SMURF2, SPSB1, TRIM21, TRIM36, TRIM69, TRIP12, UBR2, UNKL, WSB1, ZNRF1, ZNRF2.
FBXO17 is acted on by [catalysis, inhibition, same complex, shared input] DCUN1D1, NEDD8, UBE2M.
FBXO17 is acted on by [catalysis] COPS2, COPS3, COPS4, COPS5, COPS6, COPS7A, COPS7B, COPS8, GPS1.
FBXO17 is functionally linked, without direction, to [same complex, shared input] CAND1.